diphlorethohydroxycarmalol
Homo sapiens, Comparative Toxicogenomics Database, MeSH C513811

Interactions in context:
- diphlorethohydroxycarmalol inhibits the reaction [Testosterone results in increased expression of AR protein] (PMID 39922549)
- diphlorethohydroxycarmalol inhibits the reaction [Testosterone results in decreased expression of CTNNB1 protein] (PMID 39922549)
- diphlorethohydroxycarmalol inhibits the reaction [Testosterone results in increased expression of DKK1 protein] (PMID 39922549)
- diphlorethohydroxycarmalol inhibits the reaction [Testosterone results in decreased phosphorylation of GSK3B protein] (PMID 39922549)
- diphlorethohydroxycarmalol inhibits the reaction [Testosterone results in increased secretion of IL6 protein] (PMID 39922549)
- diphlorethohydroxycarmalol inhibits the reaction [Particulate Matter results in increased phosphorylation of JUN protein] (PMID 32111060)
- diphlorethohydroxycarmalol inhibits the reaction [Particulate Matter results in increased phosphorylation of MAPK1 protein] (PMID 32111060)
- diphlorethohydroxycarmalol inhibits the reaction [Particulate Matter results in increased phosphorylation of MAPK3 protein] (PMID 32111060)
- diphlorethohydroxycarmalol inhibits the reaction [Particulate Matter results in increased phosphorylation of MAPK8 protein] (PMID 32111060)
- diphlorethohydroxycarmalol inhibits the reaction [Particulate Matter results in increased expression of MMP1 protein] (PMID 32111060)
- diphlorethohydroxycarmalol inhibits the reaction [Particulate Matter results in increased expression of MMP13 protein] (PMID 32111060)
- diphlorethohydroxycarmalol inhibits the reaction [Particulate Matter results in increased expression of MMP3 protein] (PMID 32111060)
- diphlorethohydroxycarmalol inhibits the reaction [Particulate Matter results in increased expression of MMP8 protein] (PMID 32111060)
- diphlorethohydroxycarmalol inhibits the reaction [Particulate Matter results in increased expression of MMP9 protein] (PMID 32111060)
- diphlorethohydroxycarmalol inhibits the reaction [Particulate Matter results in increased expression of NFKB1 protein] (PMID 32111060)
- diphlorethohydroxycarmalol inhibits the reaction [Particulate Matter results in increased expression of RELA protein] (PMID 32111060)
- diphlorethohydroxycarmalol inhibits the reaction [Testosterone results in increased activity of SRD5A2 protein] (PMID 39922549)
- diphlorethohydroxycarmalol inhibits the reaction [Testosterone results in increased secretion of TGFB1 protein] (PMID 39922549)

Effects on cell and tissue processes:
- diphlorethohydroxycarmalol inhibits the reaction [Particulate Matter results in decreased cellular metabolic process], in Dermis, Fibroblasts, Cells, Cultured (PMID 32111060)
- diphlorethohydroxycarmalol inhibits the reaction [Particulate Matter results in increased collagen catabolic process], in Dermis, Fibroblasts, Cells, Cultured, Intracellular Space (PMID 32111060)
- diphlorethohydroxycarmalol inhibits the reaction [[Particulate Matter affects reactive oxygen species metabolic process] which results in increased abundance of Reactive Oxygen Species], in Dermis, Fibroblasts, Cells, Cultured, Intracellular Space (PMID 32111060)
